Fam114a1: innate immunity interactions
Curated in InnateDB. Organism: Mus musculus.

Stat4 interacts with Fam114a1 (transcriptional regulation; Fam114a1 dna). chromatin immunoprecipitation array, CD4-positive helper T cell, PMID 19710469